Receptor: NRG3
Organism: Homo sapiens
Protein name: Pro-neuregulin-3, membrane-bound isoform

Ligands in cell-cell communication lists:
- ERBB4 (Receptor tyrosine-protein kinase erbB-4): listed by HPMR (via LIANA); most lists have ligand and receptor the other way round